A830073O21Rik (MGI:MGI:2443692)
GO-CAM causal activity model. Organism: Mus musculus.

Annotated activities:
- A830073O21Rik has no recorded molecular function [no data found: GO_REF:0000015]
- A830073O21Rik has no recorded biological process [no data found: GO_REF:0000015]
Other statements:
- A830073O21Rik (located in mitochondrion) [high throughput direct assay: PMID 18614015]